Organism: Homo sapiens
EC: 1.6.3.-
Location: Membrane; Multi-pass membrane protein (Potential)
General function: Involved in oxidoreductase activity
Specific function: NOH-1S is a voltage-gated proton channel that mediates the H(+) currents of resting phagocytes and other tissues. It participates in the regulation of cellular pH and is blocked by zinc. NOH-1L is a pyridine nucleotide-dependent oxidoreductase that generates superoxide and might conduct H(+) ions as part of its electron transport mechanism, whereas NOH-1S does not contain an electron transport chain
Domains: FAD_binding_8 (PF08022), Ferric_reduct (PF01794), NAD_binding_6 (PF08030)

## Associated metabolites
FAD; Heme; NADP; 3-Deoxy-D-glycero-D-galacto-2-nonulosonic acid

## Gene Ontology
Component: integral to membrane; intrinsic to membrane; membrane part; cell part; membrane
Function: electron carrier activity; iron ion binding; ion binding; fad or fadh2 binding; cation binding; binding; catalytic activity; transition metal ion binding; nucleoside binding; purine nucleoside binding; adenyl nucleotide binding; oxidoreductase activity; metal ion binding
Process: oxidation reduction; metabolic process

## References
PMID 14702039, PMID 15489334, PMID 15772651, PMID 10485709, PMID 10615049, PMID 14617635, PMID 16329988, PMID 16636067

Protein: NADPH oxidase 1 (gene NOX1, UniProt Q9Y5S8, HMDBP08279); also called MOX-1, Mitogenic oxidase 1, NADH/NADPH mitogenic oxidase subunit P65-MOX, NOH-1, NOX-1